Relations of Homo sapiens MTHFSD in Comparative Toxicogenomics Database, through Pathway Commons
Pathway Commons computed the links between genes from records about chemicals. Many just mean that two genes share a chemical or a treatment in the cited papers.

MTHFSD has its expression controlled by NOG [PMID 27188386].
MTHFSD is affected by 4,4'-sulfonyldiphenol [PMID 31601247]; CGP 52608 [PMID 28238834]; aristolochic acid A [PMID 33212167]; benzo[a]pyrene [PMID 27901495]; copper(II) sulfate [PMID 19549813]; dorsomorphin [PMID 27188386]; entinostat [PMID 26272509, 27188386]; ethyl methanesulfonate [PMID 23649840]; formaldehyde [PMID 23649840]; iron dichloride [PMID 35984750]; lead(0) [PMID 19921347]; methyl methanesulfonate [PMID 23649840]; methylarsonous acid [PMID 23487506]; ribonucleotide; sunitinib [PMID 31533062]; testosterone [PMID 33359661]; valproic acid [PMID 17292431, 25064622, 25979313, 26272509, 27188386, 28001369].
MTHFSD is in a complex with RORA.